MNXR202995: reaction in the MetaNetX namespace

Reaction: zearalenone + H2O = hydrolyzed zearalenone + H(+)
Mass and charge balanced.

The same reaction in each source database:
- Rhea 79255: zearalenone + H2O = hydrolyzed zearalenone + H(+)
